Reaction: (9E)-tetradecenoic acid + CoA = a tetradecenoyl-CoA (n-C14:1CoA) + H2O
Mass and charge balanced.
Compounds:
- (9E)-tetradecenoic acid (MNXM1364443; chebi:131381), C14H26O2, charge 0, SMILES CCCC/C=C/CCCCCCCC(=O)O
- CoA (MNXM727276; chebi:57287), C21H32N7O16P3S, charge -4, SMILES CC(C)(COP(=O)([O-])OP(=O)([O-])OC[C@H]1O[C@@H](N2C=NC3=C2N=CN=C3N)[C@H](O)[C@@H]1OP(=O)([O-])[O-])[C@@H](O)C(=O)NCCC(=O)NCCS
- a tetradecenoyl-CoA (n-C14:1CoA) (MNXM2290; metacycM:CPD0-2228), C35H56N7O17P3S, charge -4, SMILES CCCCCCC=CCCCCCC(=O)SCCNC(=O)CCNC(=O)[C@H](O)C(C)(C)COP(=O)([O-])OP(=O)([O-])OC[C@H]1O[C@@H](N2C=NC3=C2N=CN=C3N)[C@H](O)[C@@H]1OP(=O)([O-])[O-]
- H2O (WATER; mnx:WATER), H2O, charge 0, SMILES [H]O[H]

The same reaction in each source database:
- BiGG: Coenzyme A + H+ + Tetradecenoate (n-C14:1) = H2O H2O + Tetradecenoyl-CoA (n-C14:1CoA)

Names: Fatty-acid-CoA thioesterase (tetradecenoate)

Source identifiers: BiGG FACOAE141
MetaNetX MNXR99130
